menaquinol-8 + fumarate = menaquinone-8 + succinate
Rhea reaction RHEA:29215

Left side:
- menaquinol-8: CHEBI:61684; formula C51H74O2, charge 0; SMILES CC(C)=CCC/C(C)=C/CC/C(C)=C/CC/C(C)=C/CC/C(C)=C/CC/C(C)=C/CC/C(C)=C/CC/C(C)=C/Cc1c(C)c(O)c2ccccc2c1O
- fumarate [fumarate(2−)]: CHEBI:29806; formula C4H2O4, charge -2; SMILES O=C([O-])/C=C/C(=O)[O-]
Right side:
- menaquinone-8: CHEBI:44027; formula C51H72O2, charge 0; SMILES CC(C)=CCC/C(C)=C/CC/C(C)=C/CC/C(C)=C/CC/C(C)=C/CC/C(C)=C/CC/C(C)=C/CC/C(C)=C/CC1=C(C)C(=O)c2ccccc2C1=O
- succinate [succinate(2−)]: CHEBI:30031; formula C4H4O4, charge -2; SMILES O=C([O-])CCC(=O)[O-]
Reaction SMILES (left to right): CC(C)=CCC/C(C)=C/CC/C(C)=C/CC/C(C)=C/CC/C(C)=C/CC/C(C)=C/CC/C(C)=C/CC/C(C)=C/CC1=C(O)C2=CC=CC=C2C(O)=C1C.O=C([O-])/C=C/C(=O)[O-]>>CC(C)=CCC/C(C)=C/CC/C(C)=C/CC/C(C)=C/CC/C(C)=C/CC/C(C)=C/CC/C(C)=C/CC/C(C)=C/C/C1=C(\C)C(=O)C2=CC=CC=C2C1=O.O=C([O-])CCC(=O)[O-]
Status: approved, chemically balanced.
Gene Ontology function: GO:0008177 succinate dehydrogenase (quinone) activity
Cross-references: EcoCyc R601-RXN; MetaCyc R601-RXN
Specific form of: a menaquinone + succinate = a menaquinol + fumarate (RHEA:27834)
